Pathway figure: Different DNA repair mechanisms
Paper: DNA repair fidelity in stem cell maintenance, health, and disease. Chinnadurai Mani, et al. Biochim Biophys Acta Mol Basis Dis. ;1866(4):165444-165444. PMC6935429, Fig. 3
Candidate Homo sapiens genes, from OCR of the figure and alias matching: MUS81, PCNA, RAD18

Caption: Different DNA repair mechanisms. A) Inter-strand cross links during replication is repaired by Fanconi anemia (FA) pathway. Cross links induced stalled forks are recognized by FANCM-FAAP23-MHF ½ complex which then recruits FA core complex with E3 ligase activity that mono-ubiquitinates FANCD2 and FANCI. Mono-ubiquitination of FANCD2 and FANCI facilitates their localization to the damaged site, which in turn recruits nucleases (XPF, MUS81, and SLX1) to remove the cross link that results in DSB. DSB is then finally fixed by homologues repair. B) Unrepaired damages are sometimes bypassed by translesion synthesis during replication to avoid stalled forks. Upon experiencing adducts during replication, RAD6/RAD18 ubiquitin complex is recruited to the stalled fork site, which mono-ubiquitinates PCNA. Mono-ubiquitinated PCNA then undergoes confirmation change that facilitates the recruitment of low fidelity polymerase eta, which bypasses the damaged DNA. After bypassing, normal high fidelity DNA polymerase replaces the polymerase eta to continue replication.
